MNXR109979: glycoprotein 6-alpha-L-fucosyltransferase

Reaction: GDP (MNXM1103287) + Core fucose (MNXM9279) = G00015 (MNXM4136) + GDP-L-fucose (MNXM731357)
Not balanced or not checked.
Compounds:
- GDP (MNXM1103287; keggG:G10620)
- Core fucose (MNXM9279; keggG:G00016)
- G00015 (MNXM4136; keggG:G00015)
- GDP-L-fucose (MNXM731357; keggG:G10615)
EC numbers: 2.4.1.68 (glycoprotein 6-alpha-L-fucosyltransferase)

The same reaction in each source database:
- KEGG R05988: GDP-L-fucose + G00015 <=> GDP + Core fucose
